Rsph6a (MGI:MGI:1927643)
Organism: Mus musculus
Type: Gene Ontology causal activity model

Other statements:
- Rsph6a (part of radial spoke head) [physical interaction: PMID 30185526]
- Rsph6a (part of radial spoke head) [sequence alignment: PMID 11237735]